Glutathione metabolism in an organism that the file does not name
Subsystem of Published model mus_musculus, a genome-scale metabolic model of an organism that the file does not name. It holds 17 reactions.
The model file names no subsystems; reactions are grouped by the subsystem or pathway that their identifiers have in BiGG, VMH, KEGG or MetaCyc, so a group may be only a fragment of its pathway.

1. 5-Oxoproline amidohydrolase (ATP-hydrolysing)
   2 H2O + ATP + 5-Oxoproline => ADP + L-Glutamate  (cytosol)

2. L-Glutamate:L-cysteine gamma-ligase (ADP-forming)
   ATP + L-Glutamate + L-Cysteine => ADP + gamma-L-Glutamyl-L-cysteine  (cytosol)

3. gamma-L-Glutamyl-L-cysteine:glycine ligase (ADP-forming)
   ATP + Glycine + gamma-L-Glutamyl-L-cysteine => ADP + Glutathione  (cytosol)

4. glutathione:NADP+ oxidoreductase
   2 Glutathione <=> NADPH + H+ + Glutathione disulfide  (cytosol)

5. Glutathione:protein-disulfide oxidoreductase
   2 Glutathione + Insulin <=> Glutathione disulfide + Insulin dithiol  (cytosol)

6. Glutathione:lipid-hydroperoxide oxidoreductase
   2 Glutathione + Lipid hydroperoxide <=> 2 H2O + Glutathione disulfide + Lipid  (cytosol)

7. Glutathione:protein-disulfide oxidoreductase
   Glutathione disulfide + Protein dithiol <=> 2 Glutathione + Protein disulfide  (cytosol)

8. Glutathione:hydrogen-peroxide oxidoreductase
   H2O2 + 2 Glutathione => 2 H2O + Glutathione disulfide  (cytosol)

9. glutathione hydralase (periplasmic)
   H2O + Glutathione => L-Glutamate + Cys-Gly  (cytosol)

10. membrane alanyl aminopeptidase
   H2O + Cys-Gly => Glycine + L-Cysteine  (cytosol)

11. glutathione:L-amino-acid 5-glutamyltransferase
   Glutathione + L-Amino acid => Cys-Gly + (5-L-Glutamyl)-L-amino acid  (cytosol)

12. RX:glutathione R-transferase
   Glutathione + RX => HX + R-S-Glutathione  (cytosol)

13. (5-Glutamyl)-peptide:amino-acid 5-glutamyltransferase
   H2O + R-S-Glutathione => L-Glutamate + R-S-Alanylglycine  (cytosol)

14. rxn12003
   R-S-Alanylglycine => Glycine + R-S-Alanine  (cytosol)

15. Isocitrate:NADP+ oxidoreductase (decarboxylating)
   Isocitrate <=> NADPH + CO2 + 2-Oxoglutarate + H+  (cytosol)

16. Isocitrate:NADP+ oxidoreductase (decarboxylating)
   NADP+_mt [mitochondria] + Isocitrate_mt [mitochondria] <=> NADPH_mt [mitochondria] + CO2_mt [cytosol] + 2-Oxoglutarate_mt [cytosol] + H+_mt [cytosol]

17. RX:glutathione R-transferase
   Glutathione_mt + RX_mt => HX_mt + R-S-Glutathione_mt  (mitochondria)